Reaction: Na+ + L-Serine <-> Na+ + L-Serine (SABIO-RK)

Rattus norvegicus: enzyme, Slc38a2 (Q9JHE5). Source: Evidence for allosteric regulation of pH-sensitive System A (SNAT2) and System N (SNAT5) amino acid transporter activity involving a conserved histidine residue (PMID 16629640).
  - L-Serine + Na+ => L-Serine + Na+; rate law Michaelis-Menten; recombinant; pH 7, 22 °C; concentration(Na+) 0 to 0.1 M, Km(Na+) 0.0198 ± 0.0029 M, concentration(L-Serine) 0.0005 M
  - Na+ + L-Serine => L-Serine + Na+; rate law Michaelis-Menten; recombinant; pH 8, 22 °C; concentration(L-Serine) 0.0005 M, concentration(Na+) 0 to 0.1 M, Km(Na+) 0.0055 ± 0.0009 M
  - Na+ + L-Serine => Na+ + L-Serine; rate law Michaelis-Menten; recombinant; pH 6, 22 °C; concentration(L-Serine) 0.0005 M, Km(Na+) 0.0684 ± 0.0265 M, concentration(Na+) 0 to 0.1 M
  - L-Serine + Na+ => Na+ + L-Serine; rate law Michaelis-Menten; recombinant; pH 8, 22 °C; concentration(Na+) 0 to 0.1 M, concentration(L-Serine) 0.0005 M, Km(Na+) 0.0037 ± 0.0011 M
  - L-Serine + Na+ => Na+ + L-Serine; rate law Michaelis-Menten; recombinant; pH 7, 22 °C; concentration(Na+) 0 to 0.1 M, concentration(L-Serine) 0.0005 M, Km(Na+) 0.0061 ± 0.0018 M
  - Na+ + L-Serine => L-Serine + Na+; Km(L-Serine) 0.00098 M, concentration(Na+) 0.1 M, concentration(L-Serine) 0 to 0.01 M
  - L-Serine + Na+ => Na+ + L-Serine; Km(L-Serine) 0.00105 M, concentration(L-Serine) 0 to 0.01 M, concentration(Na+) 0.1 M
  - Na+ + L-Serine => L-Serine + Na+; rate law Michaelis-Menten; recombinant; pH 8, 22 °C; concentration(L-Serine) 0 to 0.01 M, concentration(Na+) 0.1 M, Km(L-Serine) 0.00094 M
  - L-Serine + Na+ => L-Serine + Na+; inhibited by Diethyl pyrocarbonate; IC50(Diethyl pyrocarbonate) 0.0005 M, concentration(L-Serine) 0.0005 M, concentration(Diethyl pyrocarbonate) 0 to 0.01 M, concentration(Na+) 0.1 M